A compound

[Properties]
Formula: C15H16O5
Exact mass: 276.0998
Mol weight: 276.28

[Classification]
Phytochemical compounds > Polyketides > Pyrones > alpha-Pyrones

Name of this compound: Dihydromethysticin
KEGG compound C09926

[Cross-references]
CAS: 19902-91-1
PubChem: 12112
KNApSAcK: C00002988
NIKKAJI: J14.760E
